MNXR203806: reaction in the MetaNetX namespace

Reaction: reduced [NADPH--hemoprotein reductase] (MNXM1090405) + (-)-longiborneol (MNXM19103) + O2 (MNXM735438) = oxidized [NADPH--hemoprotein reductase] (MNXM1090406) + culmorin (MNXM747029) + H2O (WATER)
Not balanced or not checked.
Compounds:
- reduced [NADPH--hemoprotein reductase] (MNXM1090405; rheaG:11964)
- (-)-longiborneol (MNXM19103; chebi:233473), C15H26O, charge 0, SMILES CC1(C)CCC[C@]2(C)[C@H]3CC[C@]2(C)[C@H](O)[C@H]31
- O2 (MNXM735438; chebi:15379), O2, charge 0, SMILES O=O
- oxidized [NADPH--hemoprotein reductase] (MNXM1090406; rheaG:11965)
- culmorin (MNXM747029; chebi:143197), C15H26O2, charge 0, SMILES CC1(C)CCC[C@]2(C)[C@@H]3[C@H]1[C@@H](O)[C@@]2(C)C[C@H]3O
- H2O (WATER; mnx:WATER), H2O, charge 0, SMILES [H]O[H]

The same reaction in each source database:
- Rhea 83903: (-)-longiborneol + reduced [NADPH--hemoprotein reductase] + O2 = culmorin + oxidized [NADPH--hemoprotein reductase] + H2O + H(+)
